Pathway figure: Main cytosolic DNA sensors and their downstream pathways
Paper: Cytosolic DNA sensors in neurodegenerative diseases: from physiological defenders to pathological culprits. Jiatian Xie, et al. EMBO Mol Med. 2024 Apr;16(4):678-699. PMC11018843, F1
Candidate Homo sapiens genes, from OCR of the figure and alias matching: CGAS, SEC24C, WIPI2, ATG5, DDX41, BTK, FADS2, MLKL, IFI16, AIM2, ZBP1, RIPK3, RIPK1, FADD, TBK1, STAT6, IRF3, TRAF2, CXCL10, CCL5, CCL2, CCL20, CCL26, MTOR

Caption: Functional dimeric cGAS catalyzes the conversion of ATP and GTP into 2,3-cGAMP when bound to dsDNA. DDX41 only binds one strand of DNA, and its helicase domain reserves the ability to unwind or anneal DNA strands. The HIN200 family members, IFI16 and AIM2, tend to oligomerize in order to detect dsDNA. In addition to detecting dsDNA, ZBP1 is capable of transforming Z-DNA to B-DNA. cGAS, DDX41, and IFI16 all activate STING to initiate their downstream effects, with cGAS relying on 2,3-cGAMP, while IFI16 and DDX41 require direct self-binding. STING mainly triggers the release of inflammatory cytokines such as IFN-I through the TBK1/IKKε-IRF3/STAT6 pathway and also contributes to autophagy and metabolic alterations. ZBP1 can activate the TBK1-IRF3 pathway independently of STING and induce necroptosis or apoptosis depending on the balance between RIPK1 and RIPK3. Unlike other cytosolic DNA sensors, AIM2 does not exert its biological effect through STING or IFN-I; instead, AIM2 takes part in the formation of an inflammasome. IFI16 also recruits inflammasomes, but the mechanism that determines whether IFI16 prefers to bind inflammasomes or STING remains unknown.
